DYRK1A: pathway-derived functional interactions
Reactome functional interaction network. Organism: Homo sapiens.

- DYRK1A acts on [catalysis] LIN37, LIN52, LIN54, LIN9, RBBP4.
- DYRK1A is acted on by [expression control] EP300.